Erg: innate immunity interactions
Curated in InnateDB. Organism: Mus musculus.

- Gata2 interacts with Erg (physical association; Gata2 dna, Erg dna). chromatin immunoprecipitation assay, bone marrow, PMID 21186366
- Tal1 interacts with Erg (physical association; Erg dna). chromatin immunoprecipitation assay, bone marrow, PMID 21186366; chromatin immunoprecipitation assay, hematopoietic progenitor cell, hematopoietic cell line, PMID 19346495
- Tal1 interacts with Erg (physical association; Tal1 dna, Erg dna). chromatin immunoprecipitation assay, bone marrow, PMID 21186366; chromatin immunoprecipitation assay, hematopoietic progenitor cell, hematopoietic cell line, PMID 19346495